EC 3.5.2.6: beta-lactamase (BRENDA) (part 14 of 44)
Reaction: A beta-lactam + H2O = a substituted beta-amino acid

Inhibitors (-) (continued):
- no inhibition by bulgecin A; Aeromonas veronii [Simm 2005]
- no inhibition by clavulanate; Shewanella livingstonensis [Poirel 2005b]
- no inhibition by clavulanic acid; Klebsiella pneumoniae [Oguri 2014]
- no inhibition of wild-type enzyme and mutant enzymes D170N and K232N by NaCl up to 1 M; Burkholderia pseudomallei [Keith 2005]
- no inhibition: Cys-Val-His-Ser-Pro-Asn-Arg-Glu-Cys; Stenotrophomonas maltophilia [Sanschagrin 2005]
- no inhibitory effect by aztreonam; Klebsiella pneumoniae [Kontou 2007]
- not inhibited by ceftazidime and aztreonam; Escherichia coli, Klebsiella sp., Proteus mirabilis [Bhattacharjee 2008]
- pH dependence of inhibition, mechanism, the thiol anion of the cysteinyl peptide inhibitors displaces the hydroxide ion from the active site Zn2+, D,D-peptides bind to the enzyme better than other diastereomers due to the stereochemistry of the active site; Bacillus cereus [Bounaga 2001]
- poor inhibitory potencies of classic beta-lactamase inhibitors clavulanic acid, tazobactam, and sulbactam, which rather act as substrate with the enzyme. Non beta-lactam inhibitors by structure-based virtual screening of ZINC database. MIC values for cytotoxic effects on Escherichia coli and HeLa cells, overview; Klebsiella pneumoniae [Khan 2014]
- shows high-level resistance to expanded-spectrum cephalosporins and beta-lactam clavulanate combinations; Serratia marcescens [Zhao 2008]
- synthesis and structure-activity-relationship data for the first-generation library of bis(benzoyl)phosphates as enzyme inhibitors, overview. Phosphorylated Ser70 in BlaC following inactivation by dibenzoyl phosphate; Mycobacterium tuberculosis [White 2019]
- the PWP triad is an evolutionarily conserved motif unique to class A beta-lactamases aligning its allosteric site and hence is an effective potential target for enzyme regulation and selective drug design; Escherichia coli [Avci 2016]
- the bactericidal effect of inhibitors of MBL is not influenced by the production of the MBL variants IMP, VIM, SPM, GIM, or SIM; Pseudomonas aeruginosa [Picao 2008]
- (2R,3E)-2-([amino(phenyl)acetyl]amino)-3-[(1,2-dihydroxy-3-mercaptoprop-1-en-1-yl)imino]propanoic acid (competitive); Bacillus cereus [Badarau 2005]
- (2Z)-2-(((E)-2-carboxy-2-[(2-thienylacetyl)amino]vinyl)imino)-3-mercaptobut-3-enoic acid; Bacillus cereus [Badarau 2005]
- (6Z)-7-oxo-6-(4H-pyrazolo[1,5-c][1,3]thiazol-2-ylmethylidene)-4-thia-1-azabicyclo[3.2.0]hept-2-ene-2-carboxylic acid; synthetic construct [Drawz 2009]
- ([(benzylsulfonyl)amino]methyl)boronic acid; Escherichia coli [Eidam 2010]
- ([[(2-ethoxynaphthalen-1-yl)carbonyl]amino]methyl)boronic acid; Escherichia coli [Eidam 2010]
- (R)-3-(N-benzyloxycarbonylamino)-2-oxo-butylphosphate; Enterobacter cloacae, Escherichia coli [Perumal 2006]
- (RS)-4-(N-benzyloxycarbonyl)amino-3-oxo-2-butylphosphate; Enterobacter cloacae, Escherichia coli [Perumal 2006]
- 1,10-o-phenanthroline; Pseudomonas aeruginosa [Juan 2008]
- 1,10-ophenanthroline; Chryseobacterium indologenes [Perilli 2006]
- 1,10-phenanthroline; Bacillus cereus, Elizabethkingia meningoseptica, Bacteroides fragilis, Aeromonas sobria, Janthinobacterium lividum, Pseudomonas aeruginosa [Thatcher 1975b, Rossolini 1998, Wang 1998, Yang 1996, Docquier 2004, Juan 2008]
- 1-(2S)-3-mercapto-2-methyl-propionyl-D-proline (competitive inhibitor); Stenotrophomonas maltophilia [Nauton 2008]
- 2,5-diphenyl-2H-pyrazol-3,4-dicarboxylic acid; Stenotrophomonas maltophilia [Nauton 2008]
- 2,5-diphenyl-3,4-furan dicarboxylic acid; Stenotrophomonas maltophilia [Nauton 2008]
- 2-(((3-mercapto-5-(2-methylphenyl)-4H-1,2,4-triazol-4-yl)imino)methyl)benzoic acid (most effective inhibitor); Stenotrophomonas maltophilia [Nauton 2008]
- 2-(7-(4-methoxyphenyl)-5,6-diphenyl-7H-pyrrolo[2,3-d]pyrimidin-4-ylidene)-malononitrile; Klebsiella pneumoniae [Mohamed 2011]
- 2-(mercaptomethyl)-4-phenylbutanoic acid (IC50: 0.0026 mM); Pseudomonas aeruginosa [Jin 2004]
- 2-(mercaptomethyl)-4-phenylbutanoic acid (IC50: 0.0074 mM); Serratia marcescens [Jin 2004]
- 2-(mercaptomethyl)-5-phenylpentanoic acid (IC50: 0.0013 mM); Pseudomonas aeruginosa [Jin 2004]
- 2-(mercaptomethyl)-5-phenylpentanoic acid (IC50: 0.0097 mM); Serratia marcescens [Jin 2004]
- 2-(mercaptomethyl)-6-phenylhexanoic acid (IC50: 0.0011 mM); Pseudomonas aeruginosa [Jin 2004]
- 2-(mercaptomethyl)-6-phenylhexanoic acid (IC50: 0.0012 mM); Serratia marcescens [Jin 2004]
- 2-[[5-(2-hydroxyphenyl)-1,3,4-oxadiazol-2-yl]sulfanyl]-N-phenylacetamide; Aeromonas veronii, Bacteroides fragilis, Stenotrophomonas maltophilia [Zhang 2014]
- 2-[[5-(2-hydroxyphenyl)-1,3,4-thiadiazol-2-yl]sulfanyl]-N-phenylacetamide; Aeromonas veronii, Stenotrophomonas maltophilia [Zhang 2014]
- 2-[[5-(2-hydroxyphenyl)-4H-1,2,4-triazol-3-yl]sulfanyl]-N-phenylacetamide; Aeromonas veronii, Bacteroides fragilis, Stenotrophomonas maltophilia [Zhang 2014]
- 2-benzyl-3-mercaptopropanoic acid (IC50: 0.0143 mM); Pseudomonas aeruginosa [Jin 2004]
- 2-benzyl-3-mercaptopropanoic acid (IC50: 0.0164 mM); Serratia marcescens [Jin 2004]
- 2-Benzylimidazole; Bacillus cereus, Bacillus subtilis [Pollock 1960]
- 2-Hydroxy-5-nitrobenzyl bromide; Bacillus cereus [Ogawara 1975]
- 2-mercaptoethanol; Aliivibrio salmonicida [Kristiansen 2015]
- 2-mercaptoethanol (mercaptoethanol shows no growth inhibition activity on Pseudomonas aeruginosa ATCC 27583 at all tested concentrations between 7.0 and 55 mM); Pseudomonas aeruginosa [Picao 2008]
- 2-picolinic acid (competitive inhibitor, 8% residual activity at 0.1 mM); Aeromonas hydrophila [Horsfall 2007]
- 3'-hydroxybiphenyl-2,3-dicarboxylic acid; Pseudomonas aeruginosa [Hiraiwa 2009]
- 3-((benzyloxycarbonylaminooxy)carbonyloxy)benzoic acid (o-aryloxycarbonyl hydroxamate, cephalothin as substrate, competitive inhibition, inhibits irreversibly); Enterobacter cloacae [Pelto 2008]
- 3-(3-hydroxypropyl)benzene-1,2-dicarboxylic acid; Pseudomonas aeruginosa [Hiraiwa 2009]
- 3-(N-benzyloxycarbonyl)amino-2-oxopropylphenylphosphonate; Enterobacter cloacae, Escherichia coli [Perumal 2006]
- 3-(N-benzyloxycarbonyl)amino-2-oxopropylphosphate; Enterobacter cloacae, Escherichia coli [Perumal 2006]
- 3-(N-benzyloxycarbonyl)amino-2-oxopropylphosphonate; Enterobacter cloacae, Escherichia coli [Perumal 2006]
- 3-[(2R)-2-(dihydroxyboranyl)-2-[[(thiophen-2-ylmethyl)sulfonyl]amino]ethyl]benzoic acid; Escherichia coli [Eidam 2010]
- 3-[(2R)-2-[(benzylsulfonyl)amino]-2-(dihydroxyboranyl)ethyl]benzoic acid; Escherichia coli [Eidam 2010]
- 3-[[([[(phenylacetyl)oxy]amino]oxy)carbonyl]oxy]benzoate (5 mM); Enterobacter cloacae [Wyrembak 2007]
- 3-aminophenyl boronic acid (plasmid-encoded, pBC1e, beta-lactamase ACT-1); Escherichia coli [Bauvois 2005]
- 3-hydroxy-5-(hydroxycarbamoyl)benzoic acid (92% residual activity at 0.1 mM); Fluoribacter gormanii [Lienard 2007]
- 3-hydroxy-5-[(4-hydroxyphenyl)carbonyl]benzoic acid (67% residual activity at 0.1 mM); Fluoribacter gormanii [Lienard 2007]
- 3-methylbenzene-1,2-dicarboxylic acid; Pseudomonas aeruginosa [Hiraiwa 2009]
- 4'-hydroxybiphenyl-2,3-dicarboxylic acid; Pseudomonas aeruginosa [Hiraiwa 2009]
- 4,7-dichloro benzothien-2-yl sulfonylaminomethyl boronic acid; Pseudomonas aeruginosa [Tan 2010]
- 4,7-dichloro benzothien-2-yl sulfonylaminomethyl boronic acid (inhibitor synergizes with imipenem against Acintobacter baumannii); Acinetobacter baumannii [Tan 2010]
- 4,7-dichlorobenzothien-2-yl-sulfonylaminomethylboronic acid; Klebsiella pneumoniae [Tan 2010]
- 4-([[(dihydroxyboranyl)methyl]sulfamoyl]methyl)benzoic acid; Escherichia coli [Eidam 2010]
- 4-(N-benzyloxycarbonyl)amino-3-oxobutylphosphonate; Enterobacter cloacae, Escherichia coli [Perumal 2006]
- 4-butyl-3-methylbenzene-1,2-dicarboxylic acid; Pseudomonas aeruginosa [Hiraiwa 2009]
- 4-butylbenzene-1,2-dicarboxylic acid; Pseudomonas aeruginosa [Hiraiwa 2009]
- 4-chloro-7-(4-methoxyphenyl)-5,6-diphenyl-7H-pyrrolo[2,3-d]pyrimidine; Klebsiella pneumoniae [Mohamed 2011]
- 4-chloro-7-(4-methylphenyl)-5,6-diphenyl-7H-pyrrolo[2,3-d]pyrimidine; Klebsiella pneumoniae [Mohamed 2011]
- 4-chloro-7-(4-methylphenyl)-5-phenyl-7H-pyrrolo[2,3-d]pyrimidine; Klebsiella pneumoniae [Mohamed 2011]
- 6-beta-bromopenicillanic acid; Bacillus cereus, Moraxella catarrhalis, Moraxella nonliquefaciens [Conolly 1983, Eliasson 1992]
- 6-beta-iodopenicillanic acid (enzyme 2 OXA2); Escherichia coli [Ledent 1993]
- 6-beta-iodopenicillanic acid (the nature of the interactions of the rearranged inhibitor with conserved active site residues, the position of the inhibitor carboxylate and its interactions with Asn132, Asn104, and Asn170); Bacillus subtilis [Sauvage 2009]
- 6-beta-trifluoromethanesulfonamidopenicillanic acid; Bacillus cereus [Guo 1999]
- 6-bromopenicillanic acid; Bacillus cereus [Guo 1999]
- 6-chloropenicillanic acid; Bacillus cereus [Conolly 1983]
- 7-(4-methylphenyl)-8,9-diphenyl-7H-pyrrolo[3,2-e][1,2,4]triazolo[4,3-c]pyrimidine-3-thione; Klebsiella pneumoniae [Mohamed 2011]
- [(phenoxycarbonyl)oxy][(phenylacetyl)oxy]amine (0.01 mM, irreversible inhibition); Enterobacter cloacae [Wyrembak 2007]
- AAGHYY (synthetic peptide, derived from screenings using phage display and peptide arrays); Enterobacter cloacae [Huang 2003]
- Ag+; Bacillus sp. (in: Bacteria) [Sunaga 1979]
- alizarin; Serratia marcescens [Gangadharappa 2019]
- amoxicillin (susceptible to amoxicillin in combination with clavulanic acid); Brachyspira pilosicoli [Meziane-Cherif 2008]
- ampicillin; Morganella morganii, Shigella sonnei, Escherichia coli [Toda 1981, Nagano 2009, Leonard 2008]
- apigenin; Serratia marcescens [Gangadharappa 2019]
- apocynin; Serratia marcescens [Gangadharappa 2019]
- AVE1330A (IC50: 8 nM); Escherichia coli [Bonnefoy 2004]
- AVE1330A (IC50: 80 nM); Enterobacter cloacae [Bonnefoy 2004]
- avibactam; Escherichia coli [Papp-Wallace 2014]
- avibactam (efficiently inactivates enzyme BlaMab via the reversible formation of a covalent adduct. Efficacy of the amoxicillin/avibactam combination in Mycobacterium abscessus-infected zebrafish, overview); Mycobacteroides abscessus [Dubee 2015]
- aztreonam; Serratia marcescens, Pseudomonas putida, Klebsiella pneumoniae, Escherichia coli [Zhao 2007, Koh 2008, Oguri 2014, Papp-Wallace 2014]
- aztreonam (competitive inhibitor); Escherichia coli [Ishii 2007]
- aztreonam (effective inhibitor; effective inhibitor; effective inhibitor); Morganella morganii subsp. morganii [Power 2006]
- BAL29880; Escherichia coli [Papp-Wallace 2014]
- BAL30072; Escherichia coli [Papp-Wallace 2014]
- benzyl (4-chlorophenoxy)carbonyloxycarbamate (o-aryloxycarbonyl hydroxamate, cephalothin as substrate, competitive inhibition, inhibits irreversibly); Enterobacter cloacae [Pelto 2008]
- benzyl (4-methoxyphenoxy)carbonyloxycarbamate (o-aryloxycarbonyl hydroxamate, cephalothin as substrate, competitive inhibition, inhibits irreversibly); Enterobacter cloacae [Pelto 2008]
- benzyl (4-nitrophenoxy)carbonyloxycarbamate (o-aryloxycarbonyl hydroxamate, cephalothin as substrate, competitive inhibition, inhibits irreversibly); Enterobacter cloacae [Pelto 2008]
- benzyl (naphthalen-2-yloxy)carbonyloxycarbamate (o-aryloxycarbonyl hydroxamate, cephalothin as substrate, competitive inhibition, inhibits irreversibly); Enterobacter cloacae [Pelto 2008]
- benzyl carbonylbis(oxy)dicarbamate (o-aryloxycarbonyl hydroxamate, cephalothin as substrate, competitive inhibition, inhibits irreversibly); Enterobacter cloacae [Pelto 2008]
- benzyl methoxycarbonyloxycarbamate (o-aryloxycarbonyl hydroxamate, cephalothin as substrate, competitive inhibition, inhibits irreversibly); Enterobacter cloacae [Pelto 2008]
- benzyl methyl(phenoxycarbonyloxy)carbamate (o-aryloxycarbonyl hydroxamate, cephalothin as substrate, competitive inhibition, inhibits slightly, 20fold less effectiv than benzyl phenoxycarbonyloxycarbamate); Enterobacter cloacae [Pelto 2008]
- benzyl phenoxycarbonothioyloxycarbamate (o-aryloxycarbonyl hydroxamate, cephalothin as substrate, competitive inhibition, inhibits slightly); Enterobacter cloacae [Pelto 2008]
- benzyl phenoxycarbonyloxycarbamate (o-aryloxycarbonyl hydroxamate, cephalothin as substrate, competitive inhibition, inhibits irreversibly); Enterobacter cloacae [Pelto 2008]
- benzyl phenylcarbamoyloxycarbamate (o-aryloxycarbonyl hydroxamate, cephalothin as substrate, competitive inhibition, inhibits irreversibly); Enterobacter cloacae [Pelto 2008]
- benzylpenicillic acid; Bacillus cereus, Bacillus subtilis [Pollock 1960]
- beta-glucogallin; Serratia marcescens [Gangadharappa 2019]
- beta-iodopenicillanate; Providencia stuartii [Caporale 2004]
- beta-lactamase inhibitor protein (BLIP, competitive inhibitor of a number of class A beta-lactamases); pBR322 based IG-lambda expression vector [Hanes 2009]
- beta-lactamase inhibitor protein (i.e. BLIP, 17 kDa protein produced by Streptomyces clavuligerus, specific for class A enzymes, construction of diverse mutants of BLIP for identification of functional epitopes, enzyme-inhibitor complex modeling); Bacillus anthracis, Escherichia coli, Klebsiella pneumoniae, Serratia marcescens [Zhang 2004]
- beta-lactamase inhibitory protein (i.e. BLIP. Structures of two thermodynamically distinctive complexes of BLIP mutants with TEM-1 beta-lactamase. The complex BLIP Y51ATEM-1 is a tight binding complex with the most negative binding heat capacity change among all of the mutants, whereas BLIP W150ATEM-1 is a weak complex with one of the least negative binding heat capacity changes. BLIP Tyr51 is a canonical and Trp150 an anti-canonical TEM-1-contact residue (canonical refers to the alanine substitution resulting in a matched change in the hydrophobicity of binding free energy). Structure determination indicates a rearrangement of the interactions between Asp49 of the W150A BLIP mutant and the catalytic pocket of TEM-1. The Asp49 of W150A moves more than 4 A to form two new hydrogen bonds while losing four original hydrogen bonds); Escherichia coli [Wang 2009]
- biphenyl-2,2',3-tricarboxylic acid; Pseudomonas aeruginosa [Hiraiwa 2009]
- biphenyl-2,3,3'-tricarboxylic acid; Pseudomonas aeruginosa [Hiraiwa 2009]
- biphenyl-2,3,4'-tricarboxylic acid; Pseudomonas aeruginosa [Hiraiwa 2009]
- biphenyl-2,3-dicarboxylic acid; Pseudomonas aeruginosa [Hiraiwa 2009]
- biphenyl-4-ylmethyl phenoxycarbonyloxycarbamate (completely inactivated, 2 micro M concentration, o-aryloxycarbonyl hydroxamate, cephalothin as substrate, competitive inhibition, inhibits irreversibly); Enterobacter cloacae [Pelto 2008]
- bis(3,4-dichlorobenzoyl) phosphate; Mycobacterium tuberculosis [White 2019]
- bis(4-chlorobenzoyl) phosphate; Mycobacterium tuberculosis [White 2019]
- bis(4-cyanobenzoyl) phosphate; Mycobacterium tuberculosis [White 2019]
- bis(4-fluorobenzoyl) phosphate; Mycobacterium tuberculosis [White 2019]
- bis(4-methoxybenzoyl); Mycobacterium tuberculosis [White 2019]
- bis(4-methylbenzoyl) phosphate; Mycobacterium tuberculosis [White 2019]
- bis(4-nitrobenzoyl) phosphate; Mycobacterium tuberculosis [White 2019]
- bis[4-(trifluoromethyl)benzoyl] phosphate; Mycobacterium tuberculosis [White 2019]
- BRL 42715; Acinetobacter baumannii, Escherichia coli [Che 2014]
- BRL42715; Mycolicibacterium fortuitum [Sauvage 2006]
- brobactam (best inhibitory effect); Enterobacter cloacae [Mariotte-Boyer 1996]
- bulgecin A (competitive inhibition of the enzyme in its two-zinc form, but fails to inhibit when the enzyme is in the single-zinc form. The competitive inhibition is restored by restoring the second zinc ion); Bacillus cereus [Simm 2005]
- bulgecin A (partial non-competitive inhibition); Stenotrophomonas maltophilia [Simm 2005]
- Ca2+; Bacillus cereus, Bacillus subtilis [Pollock 1960]
- Ca2+ (67% residual activity at 0.01 mM); Neisseria gonorrhoeae [de Castillo 2006]
- captopril; Bacillus cereus [Bounaga 2001]
- carbapenem antibiotics (EDTA combined with carbapenems produces a significant PLIE on VIM-MBL-positive Pseudomonas aeruginosa strains); Pseudomonas aeruginosa [Bedenic 2008]
- carbenicillin; Morganella morganii [Toda 1981]
- carbenicillin (effective inhibitor; effective inhibitor; effective inhibitor); Morganella morganii subsp. morganii [Power 2006]
- Cd2+; Aeromonas sobria [Yang 1996]
- Cd2+ (24% residual activity at 0.01 mM); Neisseria gonorrhoeae [de Castillo 2006]
- CdCl2; Bacteroides fragilis [Toney 1997]
- cefepime; Shigella sonnei [Nagano 2009]
- cefmenoxime; Morganella morganii [Toda 1981]
- cefmetazole; Morganella morganii, Pseudomonas aeruginosa [Toda 1981, Murata 1981]
- cefotaxime; Morganella morganii, Pseudomonas aeruginosa, Escherichia coli, Klebsiella sp., Proteus mirabilis, Shigella sonnei [Toda 1981, Murata 1981, Bhattacharjee 2008, Nagano 2009]
- cefotaxime (competitive inhibition of cephalothin hydrolysis; inhibits hydrolysis of cephalothin, P99 beta-lactamase); Enterobacter cloacae [Kumar 2004]
- cefoxitin; Morganella morganii, Pseudomonas aeruginosa [Toda 1981, Murata 1981, Fujii-Kuriyama 1977]
- cefoxitin (40% loss of activity); Aeromonas sobria [Walsh 1996]
- cefoxitin (perturbs the active site structure and the conformation of the omega-loop bearing the catalytic residue Glu166, inhibition mechanism); Bacillus licheniformis [Fonze 2002]
- cefpodoxime; Escherichia coli, Klebsiella sp., Proteus mirabilis [Bhattacharjee 2008]
- ceftazidime; Shigella sonnei [Nagano 2009]
- ceftazidime (acts as a very weak simple noncompetitive inhibitor); Klebsiella pneumoniae [Kontou 2007]
- ceftizoxime; Morganella morganii [Toda 1981]
- ceftriaxone; Escherichia coli, Klebsiella sp., Proteus mirabilis [Bhattacharjee 2008]
- cefuroxime; Morganella morganii [Toda 1981]
- cefuroxime (competitive inhibition of cephalothin hydrolysis); Enterobacter cloacae [Kumar 2004]
- cephalothin; Shigella sonnei [Nagano 2009]
- cephamycin C; Morganella morganii [Fujii-Kuriyama 1977]
- chrysophanol; Serratia marcescens [Gangadharappa 2019]
- clavulanate; Fusobacterium nucleatum, Mycobacterium tuberculosis, Achromobacter xylosoxidans, Morganella morganii, synthetic construct [Voha 2006, Wang 2006, Doi 2008, Banic 2006, Drawz 2009, Chow 2013]
- clavulanate (0.1 mM, 50% inhibition); Acinetobacter baumannii [Brown 2005]
- clavulanate (0.1 mM, irreversible inhibition); Mycobacterium tuberculosis [Hugonnet 2007]
- clavulanate (62.2-92.1% of activity is inhibited after preincubation with 0.1 mM clavulanate); Serratia marcescens [Zhao 2008]
- clavulanate (IC50: 0.138 mM); Laribacter hongkongensis [Lau 2005]

References:
[Conolly 1983] Conolly, A.K.; Waley, S.G. Characterization of the membrane beta-lactamase in Bacillus cereus 569/H/9 (1983), Biochemistry, 22, 4647-4651.
[Toda 1981] Toda, M.; Inoue, M.; Mitsuhashi, S. Properties of cephalosporinase from Proteus morganii (1981), J. Antibiot., 11, 1469-1475.
[Murata 1981] Murata, T.; Minami, S.; Yasuda, K.; Iyobe, S.; Inoue, M.; Mitsuhashi, S. Purification and properties of cephalosporinase from Pseudomonas aeruginosa (1981), J. Antibiot., 9, 1164-1170.
[Sunaga 1979] Sunaga, T.; Akiba, T.; Horikoshi, K. Separation and properties of penicillinase of an alkalophilic Bacillus (1979), Agric. Biol. Chem., 43, 477-480.
[Fujii-Kuriyama 1977] Fujii-Kuriyama, Y.; Yamamoto, M.; Sugawara, S. Purification and properties of beta-lactamase from Proteus morganii (1977), J. Bacteriol., 131, 726-734.
[Thatcher 1975b] Thatcher, D.R. beta-Lactamase (Bacillus cereus) (1975), Methods Enzymol., 43, 640-652.
[Ogawara 1975] Ogawara, H.; Umezawa, H. Bacillus cereus beta-lactamase. Reaction with N-bromosuccinimide and the properties of the product (1975), Biochim. Biophys. Acta, 391, 435-447.
[Pollock 1960] Pollock, M.R. Penicillinase (1960), The Enzymes, 2nd Ed (Boyer, P. D. , Lardy, H. , Myrbäck, K. , eds. ), 4, 269-278.
[Guo 1999] Guo, F.; Huynh, J.; Dmitrienko, G.I.; Viswanatha, T.; Clarke, A.J. The role of the non-conserved residue at position 104 of class A beta-lactamases in susceptibility to mechanism-based inhibitors (1999), Biochim. Biophys. Acta, 1431, 132-147.
[Rossolini 1998] Rossolini, G.M.; Franceschini, N.; Riccio, M.L.; Mercuri, P.S.; Perilli, M.; Galleni, M.; Frere, J.M.; Amicosante,G. Characterisation and sequence of the Chryseobacterium (flavobacterium) meningosepticum carbapenemase: a new molecular class B beta-lactamase showing a broad substrate profile (1998), Biochem. J., 332, 145-152.
[Wang 1998] Wang, Z.; Benkovic, S. Purification, characterization, and kinetic studies of a soluble Bacteroides fragilis metallo-beta-lactamase that provides multiple antibiotic resistance (1998), J. Biol. Chem., 273, 22402-22408.
[Toney 1997] Toney, J.H.; Wu, J.K.; Overbye, K.M.; Thompson, C.M.; Pompliano, D.L. High-yield expression, purification, and characterization of active, soluble Bacteroides fragilis metallo-beta-lactamase, CcrA (1997), Protein Expr. Purif., 9, 355-362.
[Mariotte-Boyer 1996] Mariotte-Boyer, S.; Nicolas-Chanoine, M.H.; Labia, R. A kinetic study of NMC-A beta-lactamase, an Ambler class A carbapenemase also hydrolysing cephamycins (1996), FEMS Microbiol. Lett., 143, 29-33.
[Yang 1996] Yang, A.; Bush, K. Biochemical characterization of the carbapenem-hydrolyzing beta-lactamse AsbM1 from Aeromonas sobria AER 14M; a member of a novel subgroup of metallo-beta-lactamases (1996), FEMS Microbiol. Lett., 137, 193-200.
[Walsh 1996] Walsh, T.R.; Gamblin, S.; Emery, D.; McGowan, A.P.; Bennett, P.M. Enzyme kinetics and biochemical analysis of ImiS, the metallo-beta-lactamase from Aeromonas sobria 163a (1996), J. Antimicrob. Chemother., 37, 423-431.
[Ledent 1993] Ledent, P.; Raquet, X.; Joris, B.; Van Beeumen, J.; Frere, J.M. A comparative study of beta-lactamases (1993), Biochem. J., 292, 439-443.
[Eliasson 1992] Eliasson, I.; Kamme, C.; Vang, M.; Waley, S.G. Characterization of cell-bound papain-soluble beta-lactamases in BRO-1 and BRO-2 producing strains of Moraxella (Branhamella) catarrhalis and Moraxella nonliquefaciens (1992), Eur. J. Clin. Microbiol. Infect. Dis., 11, 313-321.
[Fonze 2002] Fonze, E.; Vanhove, M.; Dive, G.; Sauvage, E.; Frere, J.M.; Charlier, P. Crystal structures of the Bacillus licheniformis BS3 class A beta-lactamase and of the acyl-enzyme adduct formed with cefoxitin (2002), Biochemistry, 41, 1877-1885.
[Kumar 2004] Kumar, S.; Adediran, S.A.; Nukaga, M.; Pratt, R.F. Kinetics of turnover of cefotaxime by the Enterobacter cloacae P99 and GCl beta-lactamases: two free enzyme forms of the P99 beta-lactamase detected by a combination of pre- and post-steady state kinetics (2004), Biochemistry, 43, 2664-2672.
[Bounaga 2001] Bounaga, S.; Galleni, M.; Laws, A.P.; Page, M.I. Cysteinyl peptide inhibitors of Bacillus cereus zinc beta-lactamase (2001), Bioorg. Med. Chem., 9, 503-510.
[Zhang 2004] Zhang, Z.; Palzkill, T. Dissecting the protein-protein interface between beta-lactamase inhibitory protein and class A beta-lactamases (2004), J. Biol. Chem., 279, 42860-42866.
[Huang 2003] Huang, W.; Beharry, Z.; Zhang, Z.; Palzkill, T. A broad-spectrum peptide inhibitor of beta-lactamase identified using phage display and peptide arrays (2003), Protein Eng., 16, 853-860.
[Caporale 2004] Caporale, B.; Franceschini, N.; Perilli, M.; Segatore, B.; Rossolini, G.M.; Amicosante, G. Biochemical characterization of laboratory mutants of extended-spectrum beta-lactamase TEM-60 (2004), Antimicrob. Agents Chemother., 48, 3579-3582.
[Docquier 2004] Docquier, J.D.; Lopizzo, T.; Liberatori, S.; Prenna, M.; Thaller, M.C.; Frere, J.M.; Rossolini, G.M. Biochemical characterization of the THIN-B metallo-beta-lactamase of Janthinobacterium lividum (2004), Antimicrob. Agents Chemother., 48, 4778-4783.
[Keith 2005] Keith, K.E.; Oyston, P.C.; Crossett, B.; Fairweather, N.F.; Titball, R.W.; Walsh, T.R.; Brown, K.A. Functional characterization of OXA-57, a class D beta-lactamase from Burkholderia pseudomallei (2005), Antimicrob. Agents Chemother., 49, 1639-1641.
[Lau 2005] Lau, S.K.; Ho, P.L.; Li, M.W.; Tsoi, H.W.; Yung, R.W.; Woo, P.C.; Yuen, K.Y. Cloning and characterization of a chromosomal class C beta-lactamase and its regulatory gene in Laribacter hongkongensis (2005), Antimicrob. Agents Chemother., 49, 1957-1964.
[Bauvois 2005] Bauvois, C.; Ibuka, A.S.; Celso, A.; Alba, J.; Ishii, Y.; Frere, J.M.; Galleni, M. Kinetic properties of four plasmid-mediated AmpC beta-lactamases (2005), Antimicrob. Agents Chemother., 49, 4240-4246.
[Sauvage 2006] Sauvage, E.; Fonze, E.; Quinting, B.; Galleni, M.; Frere, J.M.; Charlier, P. Crystal structure of the Mycobacterium fortuitum class A beta-lactamase: structural basis for broad substrate specificity (2006), Antimicrob. Agents Chemother., 50, 2516-2521.
[Voha 2006] Voha, C.; Docquier, J.D.; Rossolini, G.M.; Fosse, T. Genetic and biochemical characterization of FUS-1 (OXA-85), a narrow-spectrum class D beta-lactamase from Fusobacterium nucleatum subsp. polymorphum (2006), Antimicrob. Agents Chemother., 50, 2673-2679.
[Wang 2006] Wang, F.; Cassidy, C.; Sacchettini, J.C. Crystal structure and activity studies of the Mycobacterium tuberculosis beta-lactamase reveal its critical role in resistance to beta-lactam antibiotics (2006), Antimicrob. Agents Chemother., 50, 2762-2771.
[Power 2006] Power, P.; Galleni, M.; Ayala, J.A.; Gutkind, G. Biochemical and molecular characterization of three new variants of AmpC beta-lactamases from Morganella morganii (2006), Antimicrob. Agents Chemother., 50, 962-967.
[Simm 2005] Simm, A.M.; Loveridge, E.J.; Crosby, J.; Avison, M.B.; Walsh, T.R.; Bennett, P.M. Bulgecin A: a novel inhibitor of binuclear metallo-beta-lactamases (2005), Biochem. J., 387, 585-590.
[Badarau 2005] Badarau, A.; Llinas, A.; Laws, A.P.; Damblon, C.; Page, M.I. Inhibitors of metallo-beta-lactamase generated from beta-lactam antibiotics (2005), Biochemistry, 44, 8578-8589.
[Jin 2004] Jin, W.; Arakawa, Y.; Yasuzawa, H.; Taki, T.; Hashiguchi, R.; Mitsutani, K.; Shoga, A.; Yamaguchi, Y.; Kurosaki, H.; Shibata, N.; Ohta, M.; Goto, M. Comparative study of the inhibition of metallo-beta-lactamases (IMP-1 and VIM-2) by thiol compounds that contain a hydrophobic group (2004), Biol. Pharm. Bull., 27, 851-856.
[Brown 2005] Brown, S.; Young, H.K.; Amyes, S.G. Characterisation of OXA-51, a novel class D carbapenemase found in genetically unrelated clinical strains of Acinetobacter baumannii from Argentina (2005), Clin. Microbiol. Infect., 11, 15-23.
[Bonnefoy 2004] Bonnefoy, A.; Dupuis-Hamelin, C.; Steier, V.; Delachaume, C.; Seys, C.; Stachyra, T.; Fairley, M.; Guitton, M.; Lampilas, M. In vitro activity of AVE1330A, an innovative broad-spectrum non-beta-lactam beta-lactamase inhibitor (2004), J. Antimicrob. Chemother., 54, 410-417.
[Sanschagrin 2005] Sanschagrin, F.; Levesque, R.C. A specific peptide inhibitor of the class B metallo-beta-lactamase L-1 from Stenotrophomonas maltophilia identified using phage display (2005), J. Antimicrob. Chemother., 55, 252-255.
[Poirel 2005b] Poirel, L.; Heritier, C.; Nordmann, P. Genetic and biochemical characterization of the chromosome-encoded class B beta-lactamases from Shewanella livingstonensis (SLB-1) and Shewanella frigidimarina (SFB-1) (2005), J. Antimicrob. Chemother., 55, 680-685.
[Perumal 2006] Perumal, S.K.; Pratt, R.F. Synthesis and evaluation of ketophosph(on)ates as beta-lactamase inhibitors (2006), J. Org. Chem., 71, 4778-4785.
[Horsfall 2007] Horsfall, L.E.; Garau, G.; Lienard, B.M.; Dideberg, O.; Schofield, C.J.; Frere, J.M.; Galleni, M. Competitive inhibitors of the CphA metallo-beta-lactamase from Aeromonas hydrophila (2007), Antimicrob. Agents Chemother., 51, 2136-2142.
[Perilli 2006] Perilli, M.; Caporale, B.; Celenza, G.; Pellegrini, C.; Docquier, J.D.; Mezzatesta, M.; Rossolini, G.M.; Stefani, S.; Amicosante, G. Identification and characterization of a new metallo-beta-lactamase, IND-5, from a clinical isolate of Chryseobacterium indologenes (2006), Antimicrob. Agents Chemother., 51, 2988-2990.
[Meziane-Cherif 2008] Meziane-Cherif, D.; Lambert, T.; Dupechez, M.; Courvalin, P.; Galimand, M. Genetic and biochemical characterization of OXA-63, a new class D beta lactamase from Brachyspira pilosicoli BM4442 (2008), Antimicrob. Agents Chemother., 52, 1264-1268.
[Doi 2008] Doi, Y.; Poirel, L.; Paterson, D.L.; Nordmann, P. Characterization of a naturally occurring class D beta-lactamase from Achromobacter xylosoxidans (2008), Antimicrob. Agents Chemother., 52, 1952-1956.
[Banic 2006] Banic, S. Detection of bacterial strains producing sulbactam- or tazobactam-sensitive beta-lactamases by the use of disks containing the inhibitors alone instead of combining them with antibiotics (2006), APMIS, 114, 3-9.
[Hugonnet 2007] Hugonnet, J.E.; Blanchard, J.S. Irreversible inhibition of the Mycobacterium tuberculosis beta-lactamase by clavulanate (2007), Biochemistry, 46, 11998-12004.
[Kontou 2007] Kontou, M.; Pournaras, S.; Kristo, I.; Ikonomidis, A.; Maniatis, A.N.; Stathopoulos, C. Molecular cloning and biochemical characterization of VIM-12, a novel hybrid VIM-1/VIM-2 metallo-beta-lactamase from a Klebsiella pneumoniae clinical isolate, reveal atypical substrate specificity (2007), Biochemistry, 46, 13170-13178.
[Lienard 2007] Lienard, B.M.; Horsfall, L.E.; Galleni, M.; Frere, J.M.; Schofield, C.J. Inhibitors of the FEZ-1 metallo-beta-lactamase (2007), Bioorg. Med. Chem. Lett., 17, 964-968.
[Zhao 2008] Zhao, W.H.; Hu, Z.Q.; Chen, G.; Ito, R.; Shimamura, T. Hyperproduction of inhibitor-susceptible TEM beta-lactamase is responsible for resistance of Serratia marcescens to beta-lactam-beta-lactamase inhibitor combinations (2008), Chemotherapy, 54, 31-37.
[Ishii 2007] Ishii, Y.; Galleni, M.; Ma, L.; Frere, J.-M.; Yamaguchi, K. Biochemical characterisation of the CTX-M-14 beta-lactamase (2007), Int. J. Antimicrob. Agents, 29, 159-164.
[Wyrembak 2007] Wyrembak, P.N.; Babaoglu, K.; Pelto, R.B.; Shoichet, B.K.; Pratt, R.F. O-aryloxycarbonyl hydroxamates: New beta-lactamase inhibitors that cross-link the active Site (2007), J. Am. Chem. Soc., 129, 9548-9549.
[Bhattacharjee 2008] Bhattacharjee, A.; Sen, M.R.; Prakash, P.; Anupurba, S. Role of beta-lactamase inhibitors in enterobacterial isolates producing extended-spectrum beta-lactamases (2008), J. Antimicrob. Chemother., 61, 309-314.
[Nauton 2008] Nauton, L.; Kahn, R.; Garau, G.; Hernandez, J.F.; Dideberg, O. Structural insights into the design of inhibitors for the L1 metallo-beta-lactamase from Stenotrophomonas maltophilia (2008), J. Mol. Biol., 375, 257-269.
[Zhao 2007] Zhao, W.H.; Hu, Z.Q.; Chen, G.; Matsushita, K.; Fukuchi, K.; Shimamura, T. Characterization of imipenem-resistant Serratia marcescens producing IMP-type and TEM-type beta-lactamases encoded on a single plasmid (2007), Microbiol. Res., 162, 46-52.
[de Castillo 2006] de Castillo, M.C.; Islas, M.I.; de Nader, O.M.; de Ruiz-Holgado, A.P. Purification and characterization of beta-lactamase from Neisseria gonorrhoeae from clinical samples (2006), Rev. Latinoam. Microbiol., 43, 70-75.
[Juan 2008] Juan, C.; Beceiro, A.; Gutiérrez, O.; Albertí, S.; Garau, M.; Pérez, J.L.; Bou, G.; Oliver, A. Characterization of the new metallo-beta-lactamase VIM-13 and its integron-borne gene from a Pseudomonas aeruginosa clinical isolate in Spain (2008), Antimicrob. Agents Chemother., 52, 3589-3596.
[Bedenic 2008] Bedenic, B.; Vranes, J.; Sviben, M.; Beader, N.; Kalenic, S. Postantibiotic and post-beta-lactamase inhibitor effect of carbapenems combined with EDTA against Pseudomonas aeruginosa strains producing VIM-metallo beta-lactamases (2008), Chemotherapy, 54, 188-193.
[Koh 2008] Koh, T.H.; Yamaguchi, K.; Ishii, Y. Characterisation of the metallo-beta-lactamase VIM-6 and its genetic support (2008), Int. J. Antimicrob. Agents, 32, 446-449.
[Picao 2008] Picao, R.C.; Andrade, S.S.; Nicoletti, A.G.; Campana, E.H.; Moraes, G.C.; Mendes, R.E.; Gales, A.C. Metallo-beta-Lactamase detection: comparative evaluation of double-disk synergy versus combined disk tests for IMP, GIM, SIM, SPM or VIM-producing isolates (2008), J. Clin. Microbiol., 46, 2028-2037.
[Nagano 2009] Nagano, Y.; Nagano, N.; Wachino, J.; Ishikawa, K.; Arakawa, Y. Novel chimeric beta -lactamase CTX-M-64, a hybrid of CTX-M-15-like and CTX-M-14 beta -lactamases, found in a Shigella sonnei strain resistant to various oxyimino-cephalosporins, including ceftazidime (2009), Antimicrob. Agents Chemother., 53, 69-74.
[Leonard 2008] Leonard, D.A.; Hujer, A.M.; Smith, B.A.; Schneider, K.D.; Bethel, C.R.; Hujer, K.M.; Bonomo, R.A. The role of OXA-1 beta -lactamase Asp66 in the stabilization of the active-site carbamate group and in substrate turnover (2008), Biochem. J., 410, 455-462.
[Pelto 2008] Pelto, R.B.; Pratt, R.F. Kinetics and mechanism of inhibition of a serine beta -lactamase by O-aryloxycarbonyl hydroxamates (2008), Biochemistry, 47, 12037-12046.
[Drawz 2009] Drawz, S.M.; Bethel, C.R.; Hujer, K.M.; Hurless, K.N.; Distler, A.M.; Caselli, E.; Prati, F.; Bonomo, R.A. The role of a second-shell residue in modifying substrate and inhibitor interactions in the SHV beta-lactamase: a study of ambler position Asn276 (2009), Biochemistry, 48, 4557-4566.
[Hanes 2009] Hanes, M.S.; Jude, K.M.; Berger, J.M.; Bonomo, R.A.; Handel, T.M. Structural and biochemical characterization of the interaction between KPC-2 beta-lactamase and beta-lactamase inhibitor protein (2009), Biochemistry, 48, 9185-9193.
[Hiraiwa 2009] Hiraiwa, Y.; Morinaka, A.; Fukushima, T.; Kudo, T. Metallo-beta-lactamase inhibitory activity of phthalic acid derivatives (2009), Bioorg. Med. Chem. Lett., 19, 5162-5165.
[Sauvage 2009] Sauvage, E.; Zervosen, A.; Dive, G.; Herman, R.; Amoroso, A.; Joris, B.; Fonze, E.; Pratt, R.F.; Luxen, A.; Charlier, P.; Kerff, F. Structural basis of the inhibition of class A beta-lactamases and penicillin-binding proteins by 6-beta-iodopenicillanate (2009), J. Am. Chem. Soc., 131, 15262-15269.
[Wang 2009] Wang, J.; Palzkill, T.; Chow, D. Structural insight into the kinetics and DELTACp of interactions between TEM-1 beta-lactamase and beta-lactamase inhibitory protein (BLIP) (2009), J. Biol. Chem., 284, 595-609.
[Tan 2010] Tan, Q.; Ogawa, A.M.; Painter, R.E.; Park, Y.W.; Young, K.; DiNinno, F.P. 4,7-Dichloro benzothien-2-yl sulfonylaminomethyl boronic acid: first boronic acid-derived beta-lactamase inhibitor with class A, C, and D activity (2010), Bioorg. Med. Chem. Lett., 20, 2622-2624.
[Mohamed 2011] Mohamed, M.S.; Hussein, W.M.; McGeary, R.P.; Vella, P.; Schenk, G.; Abd El-Hameed, R.H. Synthesis and kinetic testing of new inhibitors for a metallo-beta-lactamase from Klebsiella pneumonia and Pseudomonas aeruginosa (2011), Eur. J. Med. Chem., 46, 6075-6082.
[Eidam 2010] Eidam, O.; Romagnoli, C.; Caselli, E.; Babaoglu, K.; Pohlhaus, D.T.; Karpiak, J.; Bonnet, R.; Shoichet, B.K.; Prati, F. Design, synthesis, crystal structures, and antimicrobial activity of sulfonamide boronic acids as beta-lactamase inhibitors (2010), J. Med. Chem., 53, 7852-7863.
[Oguri 2014] Oguri, T.; Furuyama, T.; Okuno, T.; Ishii, Y.; Tateda, K.; Bonomo, R.A.; Shimizu-Ibuka, A. Crystal structure of Mox-1, a unique plasmid-mediated class C beta-lactamase with hydrolytic activity towards moxalactam (2014), Antimicrob. Agents Chemother., 58, 3914-3920.
[Chow 2013] Chow, C.; Xu, H.; Blanchard, J.S. Kinetic characterization of hydrolysis of nitrocefin, cefoxitin, and meropenem by beta-lactamase from Mycobacterium tuberculosis (2013), Biochemistry, 52, 4097-4104.
[Zhang 2014] Zhang, Y.L.; Yang, K.W.; Zhou, Y.J.; LaCuran, A.E.; Oelschlaeger, P.; Crowder, M.W. Diaryl-substituted azolylthioacetamides: Inhibitor discovery of New Delhi metallo-beta-lactamase-1 (NDM-1) (2014), ChemMedChem, 9, 2445-2448.
[Papp-Wallace 2014] Papp-Wallace, K.M.; Mallo, S.; Bethel, C.R.; Taracila, M.A.; Hujer, A.M.; Fernandez, A.; Gatta, J.A.; Smith, K.M.; Xu, Y.; Page, M.G.; Desarbre, E.; Bou, G.; Bonomo, R.A. A kinetic analysis of the inhibition of FOX-4 beta-lactamase, a plasmid-mediated AmpC cephalosporinase, by monocyclic beta-lactams and carbapenems (2014), J. Antimicrob. Chemother., 69, 682-690.
[Dubee 2015] Dubee, V.; Bernut, A.; Cortes, M.; Lesne, T.; Dorchene, D.; Lefebvre, A.L.; Hugonnet, J.E.; Gutmann, L.; Mainardi, J.L.; Herrmann, J.L.; Gaillard, J.L.; Kremer, L.; Arthur, M. beta-Lactamase inhibition by avibactam in Mycobacterium abscessus (2015), J. Antimicrob. Chemother., 70, 1051-1058.
[Kristiansen 2015] Kristiansen, A.; Grgic, M.; Altermark, B.; Leiros, I. Properties and distribution of a metallo-beta-lactamase (ALI-1) from the fish pathogen Aliivibrio salmonicida LFI1238 (2015), J. Antimicrob. Chemother., 70, 766-772.
[Che 2014] Che, T.; Bethel, C.R.; Pusztai-Carey, M.; Bonomo, R.A.; Carey, P.R. The different inhibition mechanisms of OXA-1 and OXA-24 beta-lactamases are determined by the stability of active site carboxylated lysine (2014), J. Biol. Chem., 289, 6152-6164.
[Khan 2014] Khan, A.; Faheem, M.; Danishuddin, M.; Khan, A.U. Evaluation of inhibitory action of novel non beta-lactam inhibitor against Klebsiella pneumoniae carbapenemase (KPC-2) (2014), PLoS ONE, 9, e108246.
[White 2019] White, D.S.; Choy, C.J.; Moural, T.W.; Martin, S.E.; Wang, J.; Gargaro, S.; Kang, C.; Berkman, C.E. Bis(benzoyl) phosphate inactivators of beta-lactamase C from Mtb (2019), Bioorg. Med. Chem. Lett., 29, 2116-2118 .
[Gangadharappa 2019] Gangadharappa, B.S.; Sharath, R.; Revanasiddappa, P.D.; Chandramohan, V.; Balasubramaniam, M.; Vardhineni, T.P. Structural insights of metallo-beta-lactamase revealed an effective way of inhibition of enzyme by natural inhibitors (2019), J. Biomol. Struct. Dyn., 38, 3757-3771 .
[Avci 2016] Avci, F.G.; Altinisik, F.E.; Vardar Ulu, D.; Ozkirimli Olmez, E.; Sariyar Akbulut, B. An evolutionarily conserved allosteric site modulates beta-lactamase activity (2016), J. Enzyme Inhib. Med. Chem., 31, 33-40 .